RPL27AP6 (Homo sapiens): relations recorded in Comparative Toxicogenomics Database

RPL27AP6 is affected by (-)-epigallocatechin 3-gallate [PMID 22079256]; chloropicrin [PMID 26352163]; potassium chromate [PMID 22079256].